MNXR184317: reaction in the MetaNetX namespace

Reaction: diphosphate + AMP = L-glutamine + (indol-3-yl)acetate + ATP
Not balanced or not checked.
Compounds:
- diphosphate (MNXM11; chebi:33019), HO7P2, charge -3, SMILES [H]OP(=O)([O-])OP(=O)([O-])[O-]
- AMP (MNXM728294; chebi:456215), C10H12N5O7P, charge -2, SMILES NC1=NC=NC2=C1N=CN2[C@@H]1O[C@H](COP(=O)([O-])[O-])[C@@H](O)[C@H]1O
- L-glutamine (MNXM37; chebi:58359), C5H10N2O3, charge 0, SMILES NC(=O)CC[C@H]([NH3+])C(=O)[O-]
- (indol-3-yl)acetate (MNXM383; chebi:30854), C10H8NO2, charge -1, SMILES O=C([O-])CC1=CNC2=C1C=CC=C2
- ATP (MNXM3; chebi:30616), C10H12N5O13P3, charge -4, SMILES NC1=NC=NC2=C1N=CN2[C@@H]1O[C@H](COP(=O)([O-])OP(=O)([O-])OP(=O)([O-])[O-])[C@@H](O)[C@H]1O

The same reaction in each source database:
- ModelSEED rxn41924: ATP + L-Glutamine + Indoleacetate = PPi + AMP + H+
